Oxolucidine B
KEGG compound C09891
Also called: Serratanine B

## Properties
Formula: C30H49N3O2
Exact mass: 483.3825
Mol weight: 483.73

## Cross-references
CAS: 71384-25-3
PubChem: 12077
KNApSAcK: C00001953
NIKKAJI: J2.771.292D
